EC 4.1.3.40, chorismate lyase (SABIO-RK enzyme)
Other names: chorismate pyruvate-lyase (4-hydroxybenzoate-forming); CL; CPL; UbiC
Class: Lyases > Carbon-carbon lyases > Oxo-acid-lyases

Reactions measured:
- Pyruvate + 4-Hydroxybenzoate <-> Chorismate